(4Z,7Z,10Z,13Z,16Z,19Z)-Docosahexaenoyl-CoA (cpd14890) in ModelSEED biochemistry

formula C43H62N7O17P3S, charge -4, mass 1074.0; SMILES CC/C=C\C/C=C\C/C=C\C/C=C\C/C=C\C/C=C\CCC(=O)SCCNC(=O)CCNC(=O)[C@H](O)C(C)(C)COP(=O)([O-])OP(=O)([O-])OC[C@H]1O[C@@H](n2cnc3c(N)ncnc32)[C@H](O)[C@@H]1OP(=O)([O-])[O-]; InChIKey MENFZXMQSYYVRK-CRCGJGBYSA-J

Synonyms: (4Z,7Z,10Z,13Z,16Z,19Z)-docosa-4,7,10,13,16,19-hexaenoyl-CoA; (4Z,7Z,10Z,13Z,16Z,19Z)-docosahexaenoyl-coenzyme A(4-); 3'-phosphonatoadenosine 5'-{3-[(3R)-4-({3-[(2-{[(4Z,7Z,10Z,13Z,16Z,19Z)-docosa-4,7,10,13,16,19-hexaenoyl]sulfanyl}ethyl)amino]-3-hydroxy-3-oxopropyl}amino)-2,2-dimethyl-4-oxobutyl] diphosphate}; all-cis-docosa-4,7,10,13,16,19-hexaenoyl-CoA; C22:6(omega-3)-CoA(4-); all-cis-(omega-3)-docosahexanoyl-CoA(4-); docosahexaenoyl-CoA

KEGG C16169; MetaCyc CPD-17312; ChEBI 74298; BiGG c226coa

Formed in:
- O2 + 2 H+ + (7Z,10Z,13Z,16Z,19Z)-Docosapentaenoyl-CoA + 2 FERROCYTOCHROME-B5 <=> 2 H2O + (4Z,7Z,10Z,13Z,16Z,19Z)-Docosahexaenoyl-CoA + 2 FERRICYTOCHROME-B5 (rxn44333)
- O2 + 2 H+ + (7Z,10Z,13Z,16Z,19Z)-Docosapentaenoyl-CoA + Donor-H2 <=> 2 H2O + (4Z,7Z,10Z,13Z,16Z,19Z)-Docosahexaenoyl-CoA + Sulfur-Acceptors (rxn50963)
- FADH2 + (2E,4Z,7Z,10Z,13Z,16Z,19Z)-docosaheptaenoyl-CoA => FAD + (4Z,7Z,10Z,13Z,16Z,19Z)-Docosahexaenoyl-CoA (rxn51270)
- ATP + CoA + Docosahexaenoic acid <=> PPi + AMP + (4Z,7Z,10Z,13Z,16Z,19Z)-Docosahexaenoyl-CoA (rxn51993)
- O2 + 2 H+ + (7Z,10Z,13Z,16Z,19Z)-Docosapentaenoyl-CoA + 2 Fe(II)-[cytochrome b5] <=> 2 H2O + (4Z,7Z,10Z,13Z,16Z,19Z)-Docosahexaenoyl-CoA + 2 Fe(III)-[cytochrome b5] (rxn55508)
Consumed in:
- Acetyl-CoA + (4Z,7Z,10Z,13Z,16Z,19Z)-Docosahexaenoyl-CoA <=> CoA + (6Z,9Z,12Z,15Z,18Z,21Z)-3-Oxotetracosahexa-6,9,12,15,18,21-enoyl-CoA (rxn07727, EC 2.3.1.16)
- H2O + (4Z,7Z,10Z,13Z,16Z,19Z)-Docosahexaenoyl-CoA => CoA + H+ + Docosahexaenoic acid (rxn11715, EC 3.1.2.2)
- H+ + RH + (4Z,7Z,10Z,13Z,16Z,19Z)-Docosahexaenoyl-CoA <=> CoA + CPD-17355 (rxn41987)
- H+ + Malonyl-CoA + (4Z,7Z,10Z,13Z,16Z,19Z)-Docosahexaenoyl-CoA <=> CoA + CO2 + (6Z,9Z,12Z,15Z,18Z,21Z)-3-Oxotetracosahexa-6,9,12,15,18,21-enoyl-CoA (rxn50577)
- 1-Palmitoylglycerophosphocholine + (4Z,7Z,10Z,13Z,16Z,19Z)-Docosahexaenoyl-CoA <=> CoA + 1-hexadecanoyl-2-(4Z,7Z,10Z,13Z,16Z,19Z-docosahexaenoyl)-sn-glycero-3-phosphocholine (rxn50659)
- H+ + (4Z,7Z,10Z,13Z,16Z,19Z)-Docosahexaenoyl-CoA + oxidized [electron-transfer flavoprotein] <=> Reduced electron-transferring flavoprotein + (2E,4Z,7Z,10Z,13Z,16Z,19Z)-docosaheptaenoyl-CoA (rxn52569)
- 1-Palmitoylglycerol 3-phosphate + (4Z,7Z,10Z,13Z,16Z,19Z)-Docosahexaenoyl-CoA <=> CoA + 1-hexadecanoyl-2-(4Z,7Z,10Z,13Z,16Z,19Z-docosahexaenoyl)-sn-glycero-3-phosphate (rxn53866)
- (4Z,7Z,10Z,13Z,16Z,19Z)-Docosahexaenoyl-CoA + 1-octadecanoyl-sn-glycerol 3-phosphate <=> CoA + 1-octadecanoyl-2-(4Z,7Z,10Z,13Z,16Z,19Z-docosahexaenoyl)-sn-glycero-3-phosphate (rxn53868)
- 1-Acyl-sn-glycerol 3-phosphate + (4Z,7Z,10Z,13Z,16Z,19Z)-Docosahexaenoyl-CoA <=> CoA + 1-(9Z-octadecenoyl)-2-(4Z,7Z,10Z,13Z,16Z,19Z-docosahexaenoyl)-sn-glycero-3-phosphate (rxn53869)
- Cholesterol + (4Z,7Z,10Z,13Z,16Z,19Z)-Docosahexaenoyl-CoA <=> CoA + cholesteryl docosahexaenoate (rxn58223)